16-hydroxycleroda-3,13(14)-dien-15,16-olide
Homo sapiens, Comparative Toxicogenomics Database, MeSH C072581

16-hydroxycleroda-3,13(14)-dien-15,16-olide results in decreased expression of mRNA:
- APC, AURKB, BUB1, BUB1B, BUB3, CDC25A, CDK1, CENPA, CENPC, CENPF, CENPL, CENPM, CENPN, MAD2L1 (PMID 21530604)

16-hydroxycleroda-3,13(14)-dien-15,16-olide results in increased expression of mRNA:
- BAD, FOXO3, FOXO4, MYT1, TSC1 (PMID 21530604)

16-hydroxycleroda-3,13(14)-dien-15,16-olide results in decreased expression of protein:
- AURKB, CCNA2, CCNB1, XIAP (PMID 21530604)

16-hydroxycleroda-3,13(14)-dien-15,16-olide results in decreased phosphorylation of protein:
- AKT1, PIK3R1 (PMID 21530604)

16-hydroxycleroda-3,13(14)-dien-15,16-olide results in increased expression of protein:
- CDKN1A (PMID 21530604)

16-hydroxycleroda-3,13(14)-dien-15,16-olide results in increased cleavage of protein:
- PARP1 (PMID 21530604)

Interactions in context:
- 16-hydroxycleroda-3,13(14)-dien-15,16-olide results in increased cleavage of and results in increased activity of CASP3 protein (PMID 21530604)
- 16-hydroxycleroda-3,13(14)-dien-15,16-olide results in increased cleavage of and results in increased activity of CASP9 protein (PMID 21530604)
